Receptor: Q9WTJ9
Organism: Mus musculus

Ligands in cell-cell communication lists:
A7VMS6: listed by OmniPath ligrecextra; stimulation; PMID 9560253, 9295021, 18448674, 18332182
B2m (Beta-2-microglobulin): listed by OmniPath ligrecextra; PMID 32196115, 18083576, 18448674
H2-D1 (H-2 class I histocompatibility antigen, D-B alpha chain): listed by OmniPath ligrecextra; stimulation; PMID 9560253, 9295021, 18448674, 18332182
H2-Q10 (H-2 class I histocompatibility antigen, Q10 alpha chain): listed by OmniPath ligrecextra; stimulation; PMID 9560253, 9295021, 18448674, 18332182
H2-Q7 (H-2 class I histocompatibility antigen, Q7 alpha chain): listed by OmniPath ligrecextra; stimulation; PMID 9560253, 9295021, 18448674, 18332182
H2-T23 (H-2 class I histocompatibility antigen, D-37 alpha chain): listed by OmniPath ligrecextra; stimulation; PMID 24223577, 9486650, 18448674, 15728498, 18332182